Translation in Escherichia coli W
Subsystem of iWFL_1372, a genome-scale metabolic model of Escherichia coli W. It holds 1 reaction and 1 gene.

1. Pseudouridylate synthase
   2 H+ + Alpha-D-Ribose 5-phosphate + Uracil → H2O + Pseudouridine 5 phosphate C9H11N2O9P  (cytosol)
   Genes: gltI